Type: protein
Organism: Homo sapiens

Targets:
- [this protein] increases the expression of AARS1 by transcriptional regulation. PMID 33384352
- [this protein] increases the expression of AARS2 by transcriptional regulation. PMID 33384352
- [this protein] increases the expression of ASNS by transcriptional regulation (indirect). PMID 11960987
- [this protein] increases the expression of CARS1 by transcriptional regulation. PMID 33384352
- [this protein] increases the expression of CARS2 by transcriptional regulation. PMID 33384352
- [this protein] increases the expression of DARS2 by transcriptional regulation. PMID 33384352
- [this protein] increases the expression of DDIT3 by transcriptional regulation. PMID 31226023
- [this protein] increases the expression of DDIT4 by transcriptional regulation (indirect). PMID 19439225
- [this protein] increases the expression of EPRS1 by transcriptional regulation. PMID 33384352
- [this protein] increases the expression of FGF19 by transcriptional regulation. PMID 23205607
- [this protein] increases the expression of FGF21 by transcriptional regulation (indirect). PMID 22233381
- [this protein] increases the expression of GARS1 by transcriptional regulation. PMID 33384352
- [this protein] increases the expression of IARS1 by transcriptional regulation. PMID 33384352
- [this protein] increases the expression of LARS1 by transcriptional regulation. PMID 33384352
- [this protein] increases the expression of LARS2 by transcriptional regulation. PMID 33384352
- [this protein] increases the expression of NARS1 by transcriptional regulation. PMID 33384352
- [this protein] increases the expression of NARS2 by transcriptional regulation. PMID 33384352
- [this protein] increases the expression of NLRP1 inflammasome (complex) by transcriptional regulation. PMID 26086088
- [this protein] increases the expression of NUPR1 by transcriptional regulation (indirect). PMID 19946894
- [this protein] increases the expression of PPP1R15A by transcriptional regulation. PMID 31226023
- [this protein] increases the expression of SARS1 by transcriptional regulation. PMID 33384352
- [this protein] increases the expression of SARS2 by transcriptional regulation. PMID 33384352
- [this protein] increases the expression of SIGMAR1 by transcriptional regulation (indirect). PMID 22079628
- [this protein] increases the expression of TARS2 by transcriptional regulation. PMID 33384352
- [this protein] increases the expression of WARS1 by transcriptional regulation. PMID 33384352
- [this protein] increases the expression of WARS2 by transcriptional regulation. PMID 33384352
- [this protein] increases the expression of YARS1 by transcriptional regulation. PMID 33384352
- [this protein] increases the expression of YARS2 by transcriptional regulation. PMID 33384352
- [this protein] represses the expression of ASNS by transcriptional regulation (indirect). PMID 18940792
- [this protein] represses the expression of DYRK3 by transcriptional regulation. PMID 31066068
- [this protein] represses the expression of HSPA5 by transcriptional regulation (indirect). PMID 16205636

Regulator: ATF4
Identifier: P18848
Protein name: Cyclic AMP-dependent transcription factor ATF-4